# tetrachlorohydroquinone reductive dehalogenase
KEGG ortholog K15241
Symbol: pcpC
EC: 1.21.4.5

Reactions catalysed:
Tetrachlorohydroquinone + 2 Glutathione <=> 2,3,6-Trichlorohydroquinone + Glutathione disulfide + Hydrochloric acid (R05402)
2,3,6-Trichlorohydroquinone + 2 Glutathione <=> 2,6-Dichlorohydroquinone + Glutathione disulfide + Hydrochloric acid (R05403)

Pathways:
Chlorocyclohexane and chlorobenzene degradation (map00361)
Metabolic pathways (map01100)
Microbial metabolism in diverse environments (map01120)

Functional classification:
Enzymes > 1. Oxidoreductases > 1.21  Catalysing the reaction X-H + Y-H = X-Y > 1.21.4  With a disulfide as acceptor > 1.21.4.5  tetrachlorohydroquinone reductive dehalogenase

Cross-references:
COG: COG0625
GO: 0018550

References:
Cai M and Xun L. Organization and regulation of pentachlorophenol-degrading genes in Sphingobium chlorophenolicum ATCC 39723. J Bacteriol 184:4672-80 (2002) doi:10.1128/JB.184.17.4672-4680.2002
